Somatostatin (gene SST, UniProt P61278, HMDBP01649, locus 3q28); also called Growth hormone release-inhibiting factor, Somatostatin-14, Somatostatin-28

Organism: Homo sapiens
Type: enzyme
Location: Secreted
General function: Involved in hormone activity
Specific function: Somatostatin inhibits the release of somatotropin
Domains: Somatostatin (PF03002)

Associated metabolites
Cysteamine; Glucagon; neuronostatin

Pathways
Betazole Action Pathway (SMP00736); Cimetidine Action Pathway (SMP00232); Esomeprazole Action Pathway (SMP00225); Famotidine Action Pathway (SMP00231); Gastric Acid Production (SMP00589); Lafutidine H2-Antihistamine Action (SMP51038); Lansoprazole Action Pathway (SMP00227); Metiamide Action Pathway (SMP00735); Nizatidine Action Pathway (SMP00233); Omeprazole Action Pathway (SMP00226); Pantoprazole Action Pathway (SMP00228); Pirenzepine Action Pathway (SMP00246); Rabeprazole Action Pathway (SMP00229); Ranitidine Action Pathway (SMP00230); Roxatidine acetate Action Pathway (SMP00734)

Gene Ontology
Component: extracellular region
Function: hormone activity; binding; receptor binding; protein binding

References
PMID 14702039, PMID 15489334, PMID 6126875, PMID 6142531